4'-cyanobiphenyl-4-sulfonic acid (6-aminopyridin-2-yl)amide
Homo sapiens, Comparative Toxicogenomics Database, MeSH C525872

4'-cyanobiphenyl-4-sulfonic acid (6-aminopyridin-2-yl)amide results in decreased activity of protein:
- HSD11B1 (PMID 23275455)

Interactions in context:
- 4'-cyanobiphenyl-4-sulfonic acid (6-aminopyridin-2-yl)amide inhibits the reaction [[Progesterone co-treated with 8-Bromo Cyclic Adenosine Monophosphate] results in increased expression of HSD11B1 mRNA] (PMID 23275455)
- 4'-cyanobiphenyl-4-sulfonic acid (6-aminopyridin-2-yl)amide inhibits the reaction [Progesterone promotes the reaction [8-Bromo Cyclic Adenosine Monophosphate results in increased expression of IGFBP1 mRNA]] (PMID 23275455)

Effects on cell and tissue processes:
- 4'-cyanobiphenyl-4-sulfonic acid (6-aminopyridin-2-yl)amide inhibits the reaction [[Prednisone co-treated with Rosiglitazone co-treated with 1-Methyl-3-isobutylxanthine co-treated with INS protein] results in increased positive regulation of lipid storage], in Subcutaneous Fat, Stem Cells, Cells, Cultured (PMID 29782964)
